Pathway figure: Mechanistic convergence of E3 ligases and DUBs on oncogenic and tumor suppressor pathways in NSCLC
Paper: Ubiquitination and deubiquitination as critical modulators of NSCLC tumorigenesis and drug resistance. Prasanna Srinivasan Ramalingam, et al. Discov Oncol. 2026 Dec;17(NA). PMC12936326, F4
Automatic matches of the figure's words to Homo sapiens gene names (unchecked): MDM2, USP28, CYLD, USP44, PTEN

Caption: Mechanistic convergence of E3 ligases and DUBs on oncogenic and tumor suppressor pathways in NSCLC. This model illustrates how dysregulation of the Ubiquitin-Proteasome System (UPS) drives NSCLC by converging on three major signaling axes (p53, NF-κB, PI3K/AKT/mTOR)
